Kv12.2
Class: voltage-gated ion channel
Family: Voltage-gated potassium channels (Kv)
Genes: human KCNH3; mouse Kcnh3; rat Kcnh3

Ligands:
1. Cs+ (channel blocker, pore blocker; pKd 1.2; human; PMID 12193184)
2. CX4 (gating inhibitor, inhibition; pIC50 5.0; mouse; PMID 20676103)